Protein glycosylation in Streptococcus agalactiae serotype III (strain COH1)

Class: Protein modification

Member: Glucosyltransferase 3, gene gtf3, UniProt A0A0M3KKZ0, EC 2.4.1.-
  Function: Required for polymorphic O-glycosylation of the serine-rich repeat protein Srr2. Catalyzes the second step in glycosylation of the serine-rich repeat protein in this bacteria. Transfers glucose from UDP-glucose to the terminal GlcNAc moiety of 3-O-(N-acetyl-alpha-D-glucosaminyl)-L-seryl-[protein] which results from the first glycosylation step of Srr2; does not use other sugar nucleotides as substrates (PubMed:21653318, PubMed:25404702). Complements deletion of the gtf3 gene from S.parasanguinis strain FW213 (PubMed:21653318).
  Evidence for the pathway: experimental (PMID:21653318, PMID:25404702)
